Pathway: polypeptide chain elongation
Organism: Kluyveromyces lactis (strain ATCC 8585 / CBS 2359 / DSM 70799 / NBRC 1267 / NRRL Y-1140 / WM37) (Yeast) (Candida sphaerica)

Class: Protein biosynthesis

Member: Elongation factor G, mitochondrial, gene MEF1 (KLLA0D05467g), UniProt Q6CRY5
  Location: Mitochondrion
  Function: Mitochondrial GTPase that catalyzes the GTP-dependent ribosomal translocation step during translation elongation. During this step, the ribosome changes from the pre-translocational (PRE) to the post-translocational (POST) state as the newly formed A-site-bound peptidyl-tRNA and P-site-bound deacylated tRNA move to the P and E sites, respectively. Catalyzes the coordinated movement of the two tRNA molecules, the mRNA and conformational changes in the ribosome.
  Evidence for the pathway: by sequence model
